EC 2.7.4.1: polyphosphate kinase (BRENDA) (part 6 of 6)
Reaction: ATP + (Phosphate)n = ADP + (phosphate)n+1

Rohlfing, A.E.; Ramsey, K.M.; Dove, S.L. Polyphosphate kinase antagonizes virulence gene expression in Francisella tularensis (2018), J. Bacteriol., 200, e00460-17 .
Organisms: Francisella tularensis subsp. holarctica, Francisella tularensis subsp. holarctica LVS
Protein: A0A0B3VQ66 [Francisella tularensis subsp. holarctica, Francisella tularensis subsp. holarctica LVS]
Function: physiological function (polyphosphate kinase is a negative regulator of virulence gene expression in Francisella tularensis) [Francisella tularensis subsp. holarctica]
Names used: PPK [Francisella tularensis subsp. holarctica]

Rudat, A.K.; Pokhrel, A.; Green, T.J.; Gray, M.J. Mutations in Escherichia coli polyphosphate kinase that lead to dramatically increased in vivo polyphosphate levels (2018), J. Bacteriol., 200, e00697-17 .
Organisms: Escherichia coli, Escherichia coli K12
Protein: ppk (P0A7B1) [Escherichia coli, Escherichia coli K12]
Natural substrates and products: ATP + (phosphate)n -> ADP + (phosphate)n+1 [Escherichia coli, Escherichia coli K12]
Inhibitors (-): ADP [Escherichia coli]
Ki: 0.135 mM for ADP (pH 7.5, 37°C, mutant enzyme D230N) [Escherichia coli]; 0.144 mM for ADP (pH 7.5, 37°C, mutant enzyme E245K) [Escherichia coli]; 0.156 mM for ADP (pH 7.5, 37°C, wild-type enzyme) [Escherichia coli]
KM: 2.06 mM for ATP (pH 7.5, 37°C, mutant enzyme D230N) [Escherichia coli]; 2.07 mM for ATP (pH 7.5, 37°C, wild-type enzyme) [Escherichia coli]; 2.08 mM for ATP (pH 7.5, 37°C, mutant enzyme E245K) [Escherichia coli]
Function: malfunction (a mutant lacking the enzyme (PPK) makes no detectable polyP under any condition) [Escherichia coli]
Variants: D230N (the variant has somewhat greater processivity than the wild-type enzyme) [Escherichia coli]; E173K (the variant has somewhat greater processivity than the wild-type enzyme) [Escherichia coli]; E245K (mutation leads to very high polyP accumulation in vivo but is not different from the wild type in either activity or chain length of polyP produced in vitro) [Escherichia coli]
Application: environmental protection (E245K mutation leads to very high polyphosphate accumulation in vivo but is not different from the wild type in either activity or chain length of polyphosphate produced in vitro. Polyphosphate accumulation by bacteria is important in biotechnology applications, e.g. to enhanced biological phosphate removal (EBPR) from wastewater) [Escherichia coli]
Names used: polyP kinase [Escherichia coli]; PPK [Escherichia coli]

Suzuki, S.; Hara, R.; Kino, K. Production of aminoacyl prolines using the adenylation domain of nonribosomal peptide synthetase with class III polyphosphate kinase 2-mediated ATP regeneration (2018), J. Biosci. Bioeng., 125, 644-648 .
Organisms: Deinococcus proteolyticus, Deinococcus proteolyticus DSM 20540
Protein: Deipr_1912 (F0RMA7) [Deinococcus proteolyticus, Deinococcus proteolyticus DSM 20540]
Application: synthesis (construction of an ATP regeneration system from AMP using PPK2, coupled with aminoacyl proline (Xaa-Pro) synthesis catalyzed by the adenylation domain of tyrocidine synthetase TycA-A. 0.87 mM of L-Trp-L-Pro is successfully synthesized from AMP after 72 h. Addition of inorganic diphosphatase increases the reaction rate by 14fold. When the coupling reaction is applied to whole-cell reactions in Escherichia coli, ATP is successfully regenerated from AMP, and 6.7 mM of L-Trp-L-Pro is produced after 24 h with the supplementation of 10 mM AMP. Also various other L-Xaa-L-Pro an be produced) [Deinococcus proteolyticus]
Names used: Deipr_1912 [Deinococcus proteolyticus]; polyphosphate:nucleotide phosphotransferase [Deinococcus proteolyticus]

Pan, X.; Yu, J.; Du, Q.; Zeng, S.; Liu, J.; Jiao, Q.; Zhang, H. Efficient synthesis of gamma-glutamyl compounds by co-expression of gamma-glutamylmethylamide synthetase and polyphosphate kinase in engineered Escherichia coli (2020), J. Ind. Microbiol. Biotechnol., 47, 573-583 .
Organisms: Corynebacterium glutamicum
Substrates and products: ADP + phosphate(6) -> ATP + phosphate(5) (i.e. hexametaphosphate)
Metals and ions: Co2+ (activates); Mg2+ (activates); Mn2+ (activates); Zn2+ (activates)
Molecular weight: 38000 Da (SDS-PAGE)
pH optimum: 9
Temperature optimum: 40 °C
Temperature range: 30-50 °C (30°C: 83% of maximal activity, 50°C: 79% of maximal activity)
pH stability: 7 (24 h, 20% loss of activity); 9 (24 h, 50% loss of activity)
Thermal stability: 35 °C (3 h, 10% loss of activity); 40 °C (3 h, 22% loss of activity)
Application: synthesis (efficient synthesis of gamma-glutamyl compounds by co-expression of gamma-glutamylmethylamide synthetase and polyphosphate kinase in engineered Escherichia coli)
Names used: PPK

Parnell, A.E.; Mordhorst, S.; Kemper, F.; Giurrandino, M.; Prince, J.P.; Schwarzer, N.J.; Hofer, A.; Wohlwend, D.; Jessen, H.J.; Gerhardt, S.; Einsle, O.; Oyston, P.C.F.; Andexer, J.N.; Roach, P.L. Substrate recognition and mechanism revealed by ligand-bound polyphosphate kinase 2 structures (2018), Proc. Natl. Acad. Sci. USA, 115, 3350-3355 .
Organisms: Francisella tularensis subsp. tularensis, Francisella tularensis subsp. tularensis Schu 4, Meiothermus ruber, Meiothermus ruber DSM 1279, Meiothermus ruber H328, Meiothermus ruber NBRC 106122
Protein: FTT_1564 (Q5NEQ5) (FTT_1564 (Q5NEQ5): cf. EC 2.7.4.34) [Francisella tularensis subsp. tularensis]; FTT_1564 (Q5NEQ5) (cf. EC 2.7.4.34) [Francisella tularensis subsp. tularensis Schu 4]; A0A806DL21, K649_10090 (M9XB82) (K649_10090 (M9XB82): cf. EC 2.7.4.34) [Meiothermus ruber]; K649_10090 (M9XB82) [Meiothermus ruber DSM 1279]; A0A806DL21 [Meiothermus ruber H328]; K649_10090 (M9XB82) (cf. EC 2.7.4.34) [Meiothermus ruber NBRC 106122]
Natural substrates and products: ADP + (phosphate)n+1 -> ATP + (phosphate)n [Francisella tularensis subsp. tularensis, Meiothermus ruber, Francisella tularensis subsp. tularensis Schu 4, Meiothermus ruber H328]
Substrates and products: ADP + (phosphate)n+1 <=> ATP + (phosphate)n [Francisella tularensis subsp. tularensis, Meiothermus ruber, Meiothermus ruber NBRC 106122, Francisella tularensis subsp. tularensis Schu 4, Meiothermus ruber DSM 1279]; AMP + (phosphate)n+1 -> ? [Meiothermus ruber, Meiothermus ruber H328]; AMP + (phosphate)n+2 <=> ATP + (phosphate)n [Francisella tularensis subsp. tularensis, Meiothermus ruber, Meiothermus ruber NBRC 106122, Francisella tularensis subsp. tularensis Schu 4, Meiothermus ruber DSM 1279]
KM: 0.033 mM for AMP (wild-type, pH not specified in the publication, temperature not specified in the publication) [Meiothermus ruber]; 0.033 mM for ADP (wild-type enzyme, pH and temperature not specified in the publication) [Meiothermus ruber]; 0.075 mM for ADP (mutant enzyme N121D, pH and temperature not specified in the publication) [Meiothermus ruber]; 0.075 mM for AMP (mutant N121D, pH not specified in the publication, temperature not specified in the publication) [Meiothermus ruber]; 0.246 mM for ADP (wild-type, pH not specified in the publication, temperature not specified in the publication) [Meiothermus ruber]; 0.246 mM for AMP (wild-type enzyme, pH and temperature not specified in the publication) [Meiothermus ruber]; 0.358 mM for AMP (mutant enzyme N121D, pH and temperature not specified in the publication) [Meiothermus ruber]; 0.358 mM for ADP (mutant N121D, pH not specified in the publication, temperature not specified in the publication) [Meiothermus ruber]; 0.546 mM for ADP (wild-type, pH not specified in the publication, temperature not specified in the publication) [Francisella tularensis subsp. tularensis]; 2.47 mM for ADP (mutant D62A, pH not specified in the publication, temperature not specified in the publication) [Francisella tularensis subsp. tularensis]; 2.47 mM for ADP (mutant enzyme D62A, pH and temperature not specified in the publication) [Francisella tularensis subsp. tularensis]; 3.21 mM for ADP (mutant D192A, pH not specified in the publication, temperature not specified in the publication) [Francisella tularensis subsp. tularensis]; 3.21 mM for ADP (mutant enzyme D192A, pH and temperature not specified in the publication) [Francisella tularensis subsp. tularensis]; 3.25 mM for ADP (mutant enzyme R178A, pH and temperature not specified in the publication) [Francisella tularensis subsp. tularensis]; 3.25 mM for ADP (mutant R178A, pH not specified in the publication, temperature not specified in the publication) [Francisella tularensis subsp. tularensis]; 4.03 mM for ADP (mutant D117N, pH not specified in the publication, temperature not specified in the publication) [Francisella tularensis subsp. tularensis]; 4.03 mM for ADP (mutant enzyme D117N, pH and temperature not specified in the publication) [Francisella tularensis subsp. tularensis]; 6.18 mM for ADP (mutant enzyme R118A, pH and temperature not specified in the publication) [Francisella tularensis subsp. tularensis]; 6.18 mM for ADP (mutant R118A, pH not specified in the publication, temperature not specified in the publication) [Francisella tularensis subsp. tularensis]; 9.546 mM for ADP (wild-type enzyme, pH and temperature not specified in the publication) [Francisella tularensis subsp. tularensis]; 12.3 mM for ADP (mutant enzyme K66A, pH and temperature not specified in the publication) [Francisella tularensis subsp. tularensis]; 12.3 mM for ADP (mutant K66A, pH not specified in the publication, temperature not specified in the publication) [Francisella tularensis subsp. tularensis]
kcat: 0.0015 s-1 for ADP (mutant D192A, pH not specified in the publication, temperature not specified in the publication) [Francisella tularensis subsp. tularensis]; 0.0022 s-1 for ADP (mutant R118A, pH not specified in the publication, temperature not specified in the publication) [Francisella tularensis subsp. tularensis]; 0.0031 s-1 for ADP (mutant R178A, pH not specified in the publication, temperature not specified in the publication) [Francisella tularensis subsp. tularensis]; 0.0053 s-1 for ADP (mutant K66A, pH not specified in the publication, temperature not specified in the publication) [Francisella tularensis subsp. tularensis]; 0.015 s-1 for ADP (mutant N121D, pH not specified in the publication, temperature not specified in the publication) [Meiothermus ruber]; 0.016 s-1 for ADP (mutant D62A, pH not specified in the publication, temperature not specified in the publication) [Francisella tularensis subsp. tularensis]; 0.032 s-1 for ADP (wild-type, pH not specified in the publication, temperature not specified in the publication) [Francisella tularensis subsp. tularensis]; 0.072 s-1 for ADP (mutant D117N, pH not specified in the publication, temperature not specified in the publication) [Francisella tularensis subsp. tularensis]; 0.15 s-1 for ADP (mutant enzyme D192A, pH and temperature not specified in the publication) [Francisella tularensis subsp. tularensis]; 0.22 s-1 for ADP (mutant enzyme R118A, pH and temperature not specified in the publication) [Francisella tularensis subsp. tularensis]; 0.246 s-1 for ADP (wild-type, pH not specified in the publication, temperature not specified in the publication) [Meiothermus ruber]; 0.31 s-1 for ADP (mutant enzyme R178A, pH and temperature not specified in the publication) [Francisella tularensis subsp. tularensis]; 0.53 s-1 for ADP (mutant enzyme K66A, pH and temperature not specified in the publication) [Francisella tularensis subsp. tularensis]; 1.59 s-1 for ADP (mutant enzyme D62A, pH and temperature not specified in the publication) [Francisella tularensis subsp. tularensis]; 2.49 s-1 for AMP (mutant N121D, pH not specified in the publication, temperature not specified in the publication) [Meiothermus ruber]; 7.1 s-1 for AMP (wild-type, pH not specified in the publication, temperature not specified in the publication) [Meiothermus ruber]; 7.24 s-1 for ADP (mutant enzyme D117N, pH and temperature not specified in the publication) [Francisella tularensis subsp. tularensis]; 317 s-1 for ADP (wild-type enzyme, pH and temperature not specified in the publication) [Francisella tularensis subsp. tularensis]
kcat/KM: 0.00037 mM-1 s-1 for ADP (mutant enzyme R118A, pH and temperature not specified in the publication) [Francisella tularensis subsp. tularensis]; 0.00037 mM-1 s-1 for ADP (mutant R118A, pH not specified in the publication, temperature not specified in the publication) [Francisella tularensis subsp. tularensis]; 0.00044 mM-1 s-1 for ADP (mutant enzyme K66A, pH and temperature not specified in the publication) [Francisella tularensis subsp. tularensis]; 0.00044 mM-1 s-1 for ADP (mutant K66A, pH not specified in the publication, temperature not specified in the publication) [Francisella tularensis subsp. tularensis]; 0.00047 mM-1 s-1 for ADP (mutant D192A, pH not specified in the publication, temperature not specified in the publication) [Francisella tularensis subsp. tularensis]; 0.00047 mM-1 s-1 for ADP (mutant enzyme D192A, pH and temperature not specified in the publication) [Francisella tularensis subsp. tularensis]; 0.00095 mM-1 s-1 for ADP (mutant enzyme R178A, pH and temperature not specified in the publication) [Francisella tularensis subsp. tularensis]; 0.00095 mM-1 s-1 for ADP (mutant R178A, pH not specified in the publication, temperature not specified in the publication) [Francisella tularensis subsp. tularensis]; 0.0064 mM-1 s-1 for ADP (mutant D62A, pH not specified in the publication, temperature not specified in the publication) [Francisella tularensis subsp. tularensis]; 0.00643 mM-1 s-1 for ADP (mutant enzyme D62A, pH and temperature not specified in the publication) [Francisella tularensis subsp. tularensis]; 0.018 mM-1 s-1 for ADP (mutant D117N, pH not specified in the publication, temperature not specified in the publication) [Francisella tularensis subsp. tularensis]; 4.1 mM-1 s-1 for ADP (mutant N121D, pH not specified in the publication, temperature not specified in the publication) [Meiothermus ruber]; 4.106 mM-1 s-1 for AMP (mutant enzyme N121D, pH and temperature not specified in the publication) [Meiothermus ruber]; 5.79 mM-1 s-1 for ADP (wild-type, pH not specified in the publication, temperature not specified in the publication) [Francisella tularensis subsp. tularensis]; 5.79 mM-1 s-1 for ADP (wild-type enzyme, pH and temperature not specified in the publication) [Francisella tularensis subsp. tularensis]; 33.2 mM-1 s-1 for ADP (mutant enzyme D117N, pH and temperature not specified in the publication) [Francisella tularensis subsp. tularensis]; 33.2 mM-1 s-1 for ADP (mutant enzyme N121D, pH and temperature not specified in the publication) [Meiothermus ruber]; 33.2 mM-1 s-1 for AMP (mutant N121D, pH not specified in the publication, temperature not specified in the publication) [Meiothermus ruber]; 100 mM-1 s-1 for ADP (wild-type, pH not specified in the publication, temperature not specified in the publication) [Meiothermus ruber]; 100 mM-1 s-1 for AMP (wild-type enzyme, pH and temperature not specified in the publication) [Meiothermus ruber]; 214.2 mM-1 s-1 for AMP (wild-type, pH not specified in the publication, temperature not specified in the publication) [Meiothermus ruber]; 214.2 mM-1 s-1 for ADP (wild-type enzyme, pH and temperature not specified in the publication) [Meiothermus ruber]
Function: drug target (polyphosphate kinases are involved in many metabolic processes in bacteria, including pathogenic species. As these enzymes are not present in animals, they are a prime target for the development of antibiotics) [Francisella tularensis subsp. tularensis, Meiothermus ruber]
Variants: D117N (about 300fold decrease in activity) [Francisella tularensis subsp. tularensis]; D117N (catalytic efficiency (kcat/Km) is 5.7fold higher than wild-type value) [Francisella tularensis subsp. tularensis]; D192A (about 10000fold decrease in activity) [Francisella tularensis subsp. tularensis]; D192A (catalytic efficiency (kcat/Km) is 12319fold lower than wild-type value) [Francisella tularensis subsp. tularensis]; D62A (about 1000fold decrease in activity) [Francisella tularensis subsp. tularensis]; D62A (catalytic efficiency (kcat/Km) is 900fold lower than wild-type value) [Francisella tularensis subsp. tularensis]; K66A (about 10000fold decrease in activity) [Francisella tularensis subsp. tularensis]; K66A (catalytic efficiency (kcat/Km) is 131590fold lower than wild-type value) [Francisella tularensis subsp. tularensis]; N121D (7fold decrease in activity with AMP, 25fold decrease in activity with ADP) [Meiothermus ruber]; N121D (the catalytic efficiency for ADP is 6.45fold lower than the wild-type value. The catalytic efficiency for AMP is 24fold lower than the wild-type value) [Meiothermus ruber]; R118A (about 10000fold decrease in activity) [Francisella tularensis subsp. tularensis]; R118A (catalytic efficiency (kcat/Km) is 15649fold lower than wild-type value) [Francisella tularensis subsp. tularensis]; R178A (about 10000fold decrease in activity) [Francisella tularensis subsp. tularensis]; R178A (catalytic efficiency (kcat/Km) is 6095fold lower than wild-type value) [Francisella tularensis subsp. tularensis]
Subunits: monomer (behaves as a monomer in the absence of substrate, but addition of polyphosphate promotes dimerization) [Francisella tularensis subsp. tularensis]; tetramer (tetrameric in the crystalline state) [Francisella tularensis subsp. tularensis]; tetramer (tetrameric in the crystalline state. Trimeric in solution the absence of substrates, but forms tetramers in the presence of polyphosphate) [Meiothermus ruber]; trimer (trimeric in solution the absence of substrates, but forms tetramers in the presence of polyphosphate) [Meiothermus ruber]
Crystal structure: structure to 1.9 A resolution, as the archetypal class III PPK2. PPK2 forms a crystallographic tetramer, each protomer consists of a five-stranded parallel beta-sheet surrounded by 10 alpha-helices. Comparison with the structure of Francisella tularensis PKK2, a class I PKK2 [Meiothermus ruber]; structure to 2.23 A resolution, class I PPK2. Comparison with the structure of Meiothermus ruber PKK2, a class III PKK2 [Francisella tularensis subsp. tularensis]; vapor diffusion method, enzyme complexed with polyphosphate and/or nucleotide substrate [Francisella tularensis subsp. tularensis, Meiothermus ruber]
Application: biotechnology (polyphosphate kinases use inexpensive and stable polyphosphate as a phosphate donor and phosphorylate nucleoside 5'-monophosphate as well as 5'-diphosphates. This makes them of special interest for application in ATP regeneration systems, which can be efficiently coupled to ATP-consuming enzymes in environmentally friendly and sustainable biotechnological processes) [Francisella tularensis subsp. tularensis, Meiothermus ruber]
Names used: class I PPK2 [Francisella tularensis subsp. tularensis]; class III PPK2 [Meiothermus ruber]; K649_10090 [Meiothermus ruber]; Mrub_2488 [Meiothermus ruber]; polyphosphate kinase 2 (class I polyphosphate kinase 2 preferentially phosphorylates nucleoside diphosphates) [Francisella tularensis subsp. tularensis]; polyphosphate kinase 2 (class III polyphosphate kinase 2 can phosphorylate either nucleoside mono- or diphosphates) [Meiothermus ruber]

Zhang, H.; Ishige, K.; Kornberg, A. A polyphosphate kinase (PPK2) widely conserved in bacteria (2002), Proc. Natl. Acad. Sci. USA, 99, 16678-16683 .
Organisms: Pseudomonas aeruginosa, Pseudomonas aeruginosa DSM 22644
Protein: ppk2 (Q9I6Z1) (cf. EC 2.7.4.34) [Pseudomonas aeruginosa, Pseudomonas aeruginosa DSM 22644]
Substrates and products: ADP + (phosphate)n+1 <=> ATP + (phosphate)n [Pseudomonas aeruginosa, Pseudomonas aeruginosa DSM 22644]; ATP + (phosphate)n <=> ADP + (phosphate)n+1 [Pseudomonas aeruginosa, Pseudomonas aeruginosa DSM 22644]; GTP (reaction of EC 2.7.4.34) and ATP are equally active in polyphosphate synthesis [Pseudomonas aeruginosa, Pseudomonas aeruginosa DSM 22644]
Metals and ions: Mg2+ (preference for Mn2+ over Mg2+) [Pseudomonas aeruginosa]; Mn2+ (preference for Mn2+ over Mg2+) [Pseudomonas aeruginosa]
Activators (+): Polyphosphate (stimulation) [Pseudomonas aeruginosa]
KM: 0.5 mM for ATP (pH 7.2, 37°C) [Pseudomonas aeruginosa]
Subunits: x * 40800, calculated from sequence [Pseudomonas aeruginosa]
Names used: PA0141 [Pseudomonas aeruginosa]; PPK2 [Pseudomonas aeruginosa]

Singh, M.; Tiwari, P.; Arora, G.; Agarwal, S.; Kidwai, S.; Singh, R. Establishing Virulence Associated Polyphosphate Kinase 2 as a drug target for Mycobacterium tuberculosis (2016), Sci. Rep., 6, 26900 .
Organisms: Mycobacterium tuberculosis, Mycobacterium tuberculosis H37Rv, Mycobacterium tuberculosis ATCC 25618
Protein: ppk2 (O05877) [Mycobacterium tuberculosis, Mycobacterium tuberculosis H37Rv]
Natural substrates and products: ADP + (phosphate)n+1 -> ATP + (phosphate)n [Mycobacterium tuberculosis, Mycobacterium tuberculosis H37Rv, Mycobacterium tuberculosis ATCC 25618]
Substrates and products: ADP + (phosphate)3 -> ATP + (phosphate)2 (the enzyme can utilize short chain polyphosphates, PolyP3 as the phosphate donor, however, its activity increases in the presence of long chain polyphosphates PolyP17 or PolyP45) [Mycobacterium tuberculosis, Mycobacterium tuberculosis H37Rv, Mycobacterium tuberculosis ATCC 25618]; ADP + (phosphate)n+1 -> ATP + (phosphate)n (the enzyme can utilize short chain polyphosphates, PolyP3 as the phosphate donor, however, its activity increases in the presence of long chain polyphosphates PolyP17 or PolyP45) [Mycobacterium tuberculosis, Mycobacterium tuberculosis H37Rv, Mycobacterium tuberculosis ATCC 25618]
Inhibitors (-): NSC-30205 (0.1 mM, inhibits more than 80%, cytotoxic to THP-1 macrophages with TC50 value 0.01 mM) [Mycobacterium tuberculosis]; NSC-345647 (0.1 mM, inhibits more than 80%, cytotoxic to THP-1 macrophages with TC50 value 0.005 mM) [Mycobacterium tuberculosis]; NSC-35676 (0.1 mM, inhibits more than 80%, non-cytotoxic to THP-1 cells even at 0.05 mM concentration) [Mycobacterium tuberculosis]; NSC-9037 (0.1 mM, inhibits more than 80%, non-cytotoxic to THP-1 cells even at 0.05 mM concentration) [Mycobacterium tuberculosis]
Function: malfunction (ppk-2 mutant strain infected guinea pigs have significantly reduced bacterial loads and tissue pathology in comparison to wild type infected guinea pigs at later stages of infection. The ppk-2 mutant strainis more tolerant to isoniazid and impaired for survival in THP-1 macrophages) [Mycobacterium tuberculosis]; physiological function (PPK-2 enzyme is required for Mycobacterium tuberculosis growth during acute and chronic stage of infection. PPK-2 enzyme contributes to the ability of Mycobacterium tuberculosis to cause disease in guinea pigs) [Mycobacterium tuberculosis]
Expression: down-regulated (a marginal decrease in ppk-2 transcript level is observed upon exposure of Mycobacterium tuberculosis to nutritional stress) [Mycobacterium tuberculosis]; up-regulated (ppk-2 transcripts are upregulated by 2.0-2.5 fold during mid-log, late-log and stationary phase stages of Mycobacterium tuberculosis growth in liquid cultures) [Mycobacterium tuberculosis]
Variants: F125A (the proteins has significantly reduced activity as compared to wild type protein) [Mycobacterium tuberculosis]; G72A (the activity of MBP-G72APPK-2 and wild type proteins are similar) [Mycobacterium tuberculosis]; W129A (the proteins has significantly reduced activity as compared to wild type protein) [Mycobacterium tuberculosis]
Names used: polyphosphate kinase 2 [Mycobacterium tuberculosis]; PPK-2 [Mycobacterium tuberculosis]; Rv3232c [Mycobacterium tuberculosis]